Ferrihydrite-mediated methanotrophic nitrogen fixation in paddy soil under hypoxia
Ferrihydrite-mediated methanotrophic nitrogen fixation in paddy soil under hypoxia. Linpeng Yu, et al. ISME Commun. 2024 Jan;4(1). PMC10960957, F5

Proposed metabolic pathway for Fe(III)-mediated methanotrophic BNF by the methanotroph/methylotroph; Ru-5P: ribulose 5-phosphate, H6P: hexose 6-phosphate, F6P: fructose 6-phosphate, F1,6P: fructose 1,6-bisphosphate, GAP: glyceraldehyde 3-phosphate, 1,3-BPG: 1,3-bisphosphoglycerate, 3PG: 3-phosphoglycerate, 2PG: 2-phosphoglycerate, PEP: phosphoenolpyruvate, G6P: glucose-6-phosphate, 6PGL: 6-phosphogluconolactone, 6PG: 6-phosphogluconate, KDPG: 2-keto-3-deoxy-6-phosphogluconate, DHBP: 3,4-dihydroxy-2-butanone 4-phosphate, DMRL: 6,7-dimethyl-8-ribityllumazine, FMN: flavin mononucleotide, FAD: flavin adenine dinucleotide, FldHq/FldSq: flavodoxin hydroquinone/semiquinone, RFox/RFred: oxidized/reduced riboflavin, H4F: tetrahydrofolate, H4MPT: methenyltetrahydromethanopterin, Fe-Mbn: Fe-bound methanobactin

Possible Homo sapiens genes, matched automatically to the figure's text: EDA, ACE, HPR, GCK
